Kinetic measurements of one enzymatic reaction
Xanthomonas campestris: Xaa-Pro aminopeptidase (EC 3.4.11.9), pepP (Q8P5S7). Source: Structure of the human aminopeptidase XPNPEP3 and comparison of its in vitro activity with Icp55 orthologs: Insights into diverse cellular processes (PMID 28476889).
  - forward direction; cofactor Mn2+; rate law Michaelis-Menten; recombinant; 55 °C; Km(Met-Ala-Ala) 0.0046 ± 0.00048 M, kcat 6.47 ± 0.26 s^-1, concentration(Mn2+) 0.001 M, concentration(Met-Ala-Ala) 0.002 to 0.005 M

Reaction: H2O + Met-Ala-Ala <-> Methionine + Ala-Ala (SABIO-RK)